Organism: Homo sapiens

Regulation collected from pathway and interaction resources:
E2F1 (Transcription factor E2F1) induces transcription of [this gene product] [TransmiR; PMID 24337320]
TP53 (Cellular tumor antigen p53) induces transcription of [this gene product] [TransmiR; PMID 24256616]
TP63 (Tumor protein 63) induces transcription of [this gene product] [TransmiR; PMID 24256616]
TP73 (Tumor protein p73) induces transcription of [this gene product] [TransmiR; PMID 24256616]

Target: hsa-miR-202-3p
Identifier: MIMAT0002811